Histamine
Organism: Mus musculus

Receptors in cell-cell communication lists:
Hrh1 (Histamine H1 receptor): listed by MEBOCOST; metabolite receptor; PMID 9512916
Hrh2 (Histamine H2 receptor): listed by MEBOCOST; metabolite receptor; PMID 9792230
Hrh3 (Histamine H3 receptor): listed by MEBOCOST; metabolite receptor; PMID 8960873
Hrh4 (Histamine H4 receptor): listed by MEBOCOST; metabolite receptor; PMID 30414378
Slc22a2 (Solute carrier family 22 member 2): listed by MEBOCOST; metabolite transporter
Slc22a21 (Solute carrier family 22 member 21): listed by MEBOCOST; metabolite transporter
Slc22a3 (Solute carrier family 22 member 3): listed by MEBOCOST; metabolite transporter
Slc22a5 (Organic cation/carnitine transporter 2): listed by MEBOCOST; metabolite transporter